MNXR157099: Exchange reaction for simvastatin in intestinal lumen

Reaction: simvastatin [side 1] = simvastatin [side 2]
Mass and charge balanced. Transport between compartments.
Compounds:
- simvastatin (MNXM21753; chebi:9150), C25H38O5, charge 0, SMILES CCC(C)(C)C(=O)O[C@H]1C[C@@H](C)C=C2C=C[C@H](C)[C@H](CC[C@@H]3C[C@@H](O)CC(=O)O3)[C@H]21

The same reaction in each source database:
- BiGG EX_smv_e (Exchange reaction for simvastatin in intestinal lumen): Simvastatin lactone form [model boundary] = Simvastatin lactone form [extracellular]
- BiGG SMVitr: Simvastatin lactone form [endoplasmic reticulum] = Simvastatin lactone form [cytosol]
- BiGG SMVtv (Uptake of simvastatin by enterocytes): Simvastatin lactone form [cytosol] = Simvastatin lactone form [extracellular]
- VMH SMVitr: simvastatin lactone form [cytosol] => simvastatin lactone form [endoplasmic reticulum]
- VMH SMVtv: simvastatin lactone form [extracellular] => simvastatin lactone form [cytosol]
